dennd3a (ZFIN:ZDB-GENE-091230-6)
GO-CAM causal activity model. Organism: Danio rerio.

Annotated activities:
- dennd3a acts causally upstream of or within enteric nervous system development [PMID 28274275]